Signaling by gamma-MSH mediated by MC3R receptor via G-alpha-s (activatory)_Feeding bevaviour (Human)
GO-CAM causal activity model. Organism: Homo sapiens.

Activities in causal order:
1. receptor ligand activity, enabled by POMC [PMID 8463333]
   input: MC3R [PMID 8463333]
   occurs in: extracellular region [PMID 18231126]
   part of: adenylate cyclase-activating G protein-coupled receptor signaling pathway (part of regulation of feeding behavior) [PMID 8463333]
   directly positively regulates (+) step 2 (MC3R melanocyte-stimulating hormone receptor activity) [PMID 8463333]

2. melanocyte-stimulating hormone receptor activity, enabled by MC3R [PMID 8463333]
   input: GNAS [PMID 8463333]
   occurs in: plasma membrane [PMID 8463333]
   part of: adenylate cyclase-activating G protein-coupled receptor signaling pathway (part of regulation of feeding behavior) [PMID 8463333]
   directly positively regulates (+) step 3 (GNAS G protein activity) [PMID 8463333]

3. G protein activity, enabled by GNAS [PMID 17110384]
   occurs in: cytoplasmic side of plasma membrane [PMID 12135370]
   part of: adenylate cyclase-activating G protein-coupled receptor signaling pathway [PMID 17110384]
   directly positively regulates (+) step 4 (ADCY6 adenylate cyclase activity) [PMID 17110384]

4. adenylate cyclase activity, enabled by ADCY6 [PMID 17916776, PMID 23842570]
   output: 3',5'-cyclic AMP [PMID 17916776, PMID 23842570]
   part of: adenylate cyclase-activating G protein-coupled receptor signaling pathway [PMID 17110384]

Gene products: ADCY6, GNAS, MC3R, POMC